DnaA regulon
Bacillus subtilis 168, DBTBS 4.1

Regulator gene: chromosomal replication initiator informational ATPase
Consensus sequence: TTAT(C/A)CACA
Positions: relative to the transcription start

Repressed targets (2):
Operon dnaAN
  - dnaA, chromosomal replication initiator informational ATPase: SigA promoter, site TCACGCATGTGGATATCTTTTTCG at -170:-147, Fukuoka T, et al. (1990): FT (medium); SigA promoter, site GCTTTTTTTAGTATCCACAGAGGTTAT at -146:-120, Fukuoka T, et al. (1990): FT (medium); SigA promoter, site TCCACAGAGGTTATCGACAACATTTTC at -133:-107, Fukuoka T, et al. (1990): FT (medium); SigA promoter, site CAACCCCTGTGGACAAGGTT at -99:-80, Fukuoka T, et al. (1990): FT (medium); SigA promoter, site CCGCTTTGTGGATAAGATTGTGACAACCA at -64:-36, Fukuoka T, et al. (1990): FT (strong); SigA promoter, site TTCCTCTTTATCCACAAAGTGTGGATAAGTTGTG at +30:+63, Fukuoka T, et al. (1990): FT (strong); SigA promoter, site AGGTTGTCCACAAGTTGT at +80:+97, Fukuoka T, et al. (1990): FT (medium); dnaAN dnaA SigA Negative 1767..1837 between dnaA and dnaN TCGGGGAAAGTGTGAATAACTTTTCGGAAGTCATACACAGTCTGTCCACATGTGGATAGGCTGTGTTTCCT Fukuoka T, et al. (1990): FT (medium); dnaAN dnaA SigA Negative 1843..1871 between dnaA and dnaN TTTCACAACTTATCCACAAATCCACAGGC Fukuoka T, et al. (1990): FT (strong)
- sda, check point factor coupling initiation of sporulation and replication initiation: SigA promoter, site AGGTGTGGATAAATTTACACACACTATCCACTCTTATTACATCACTCTTTAGACAAATTATAAACACGATACTCACAAGTTATCCACTTTTTGGTGTGGATAACAG at -146:-41, Burkholder WF, et al. (2001): RG HM DB
